RHEA:19117: dopamine beta-monooxygenase

Enzyme classification: EC 1.14.17.1, dopamine beta-monooxygenase
Equation: dopamine + 2 L-ascorbate + O2 = (R)-noradrenaline + 2 monodehydro-L-ascorbate radical + H2O
Participants:
- dopamine [dopaminium(1+)]: CHEBI:59905; formula C8H12NO2, charge 1; SMILES [NH3+]CCc1ccc(O)c(O)c1
- O2 [dioxygen]: CHEBI:15379; formula O2, charge 0; SMILES O=O
- 2 x L-ascorbate: CHEBI:38290; formula C6H7O6, charge -1; SMILES O=C1O[C@H]([C@@H](O)CO)C([O-])=C1O
- (R)-noradrenaline [(R)-noradrenaline(1+)]: CHEBI:72587; formula C8H12NO3, charge 1; SMILES [NH3+]C[C@H](O)c1ccc(O)c(O)c1
- H2O [water]: CHEBI:15377; formula H2O, charge 0; SMILES O
- 2 x monodehydro-L-ascorbate radical [monodehydro-L-ascorbate(1−)]: CHEBI:59513; formula C6H6O6, charge -1; SMILES [O]C1=C([O-])C(=O)O[C@@H]1[C@@H](O)CO
Reaction SMILES (left to right): [NH3+]CCC1=CC=C(O)C(O)=C1.[H][C@]1([C@@H](O)CO)OC(=O)C(O)=C1[O-].[H][C@]1([C@@H](O)CO)OC(=O)C(O)=C1[O-].O=O>>[NH3+]C[C@H](O)C1=CC(O)=C(O)C=C1.[H][C@]1([C@@H](O)CO)OC(=O)C([O-])=C1[O].[H][C@]1([C@@H](O)CO)OC(=O)C([O-])=C1[O].[H]O[H]
Status: approved, chemically balanced.
Gene Ontology function: GO:0004500 dopamine beta-monooxygenase activity
Cross-references: MetaCyc DOPAMINE-BETA-MONOOXYGENASE-RXN; KEGG R02535

Enzymes curated in Swiss-Prot (6 proteins, 6 organisms):
- Bos taurus (Bovine): DBH, Dopamine beta-hydroxylase (P15101; physiological direction left-to-right; experimental; PMID:2620060, PMID:4525162)
- Homo sapiens (Human): DBH, Dopamine beta-hydroxylase (P09172; physiological direction left-to-right; experimental; PMID:3443096, PMID:7961964, PMID:8546710)
- Mus musculus (Mouse): Dbh, Dopamine beta-hydroxylase (Q64237; physiological direction left-to-right; experimental; PMID:27148966, PMID:7715704)
- Canis lupus familiaris (Dog) (Canis familiaris): DBH, Dopamine beta-hydroxylase (Q68CI2; physiological direction left-to-right; by similarity)
- Equus caballus (Horse): DBH, Dopamine beta-hydroxylase (Q9XTA0; physiological direction left-to-right; by similarity)
- Rattus norvegicus (Rat): Dbh, Dopamine beta-hydroxylase (Q05754; physiological direction left-to-right; by similarity)

Literature: PMID:5846992, PMID:2751998, PMID:7326235, PMID:4778938, PMID:7059582, PMID:2306475, PMID:7388045, PMID:12966104, PMID:8824243, PMID:3782127
